Curated chemical-gene interactions, Comparative Toxicogenomics Database
Organism: Danio rerio

The compound results in increased expression of protein:
- cyp1a (PMID 29094189)

Compound: dibenzo(a,i)pyrene (MeSH C021146)
